asc-C13-CoA + O2 = asc-DeltaC13-CoA + H2O2
Rhea reaction RHEA:66228

Left side:
- asc-C13-CoA [ascr#22-CoA(4−)]: CHEBI:139655; formula C40H66N7O21P3S, charge -4; SMILES C[C@H](CCCCCCCCCCC(=O)SCCNC(=O)CCNC(=O)[C@H](O)C(C)(C)COP(=O)([O-])OP(=O)([O-])OC[C@H]1O[C@@H](n2cnc3c(N)ncnc32)[C@H](O)[C@@H]1OP(=O)([O-])[O-])O[C@@H]1O[C@@H](C)[C@H](O)C[C@H]1O
- O2 [dioxygen]: CHEBI:15379; formula O2, charge 0; SMILES O=O
Right side:
- asc-DeltaC13-CoA [ascr#21-CoA(4−)]: CHEBI:139652; formula C40H64N7O21P3S, charge -4; SMILES C[C@H](CCCCCCCC/C=C/C(=O)SCCNC(=O)CCNC(=O)[C@H](O)C(C)(C)COP(=O)([O-])OP(=O)([O-])OC[C@H]1O[C@@H](n2cnc3c(N)ncnc32)[C@H](O)[C@@H]1OP(=O)([O-])[O-])O[C@@H]1O[C@@H](C)[C@H](O)C[C@H]1O
- H2O2 [hydrogen peroxide]: CHEBI:16240; formula H2O2, charge 0; SMILES OO
Reaction SMILES (left to right): C[C@H](CCCCCCCCCCC(=O)SCCNC(=O)CCNC(=O)[C@H](O)C(C)(C)COP(=O)([O-])OP(=O)([O-])OC[C@H]1O[C@@H](N2C=NC3=C2N=CN=C3N)[C@H](O)[C@@H]1OP(=O)([O-])[O-])O[C@@H]1O[C@@H](C)[C@H](O)C[C@H]1O.O=O>>C[C@H](CCCCCCCC/C=C/C(=O)SCCNC(=O)CCNC(=O)[C@H](O)C(C)(C)COP(=O)([O-])OP(=O)([O-])OC[C@H]1O[C@@H](N2C=NC3=C2N=CN=C3N)[C@H](O)[C@@H]1OP(=O)([O-])[O-])O[C@@H]1O[C@@H](C)[C@H](O)C[C@H]1O.[H]OO[H]
Status: approved, chemically balanced.
Gene Ontology function: GO:0003997 acyl-CoA oxidase activity
Specific form of: a 2,3-saturated acyl-CoA + O2 = a (2E)-enoyl-CoA + H2O2 (RHEA:38959)

Enzymes curated in Swiss-Prot (2 proteins, 1 organisms):
- Caenorhabditis elegans: acox-1.1, Acyl-coenzyme A oxidase acox-1.1 (O62140; experimental; PMID:29863473); acox-3, Acyl-coenzyme A oxidase acox-3 (Q20992; experimental; PMID:29863473)

Literature: PMID:29863473
